# Bukuryukanto
KEGG drug D09116

[Properties]
Component: Bukuryukan, Pinellia tuber, Ginger, Poria sclerotium

[Efficacy]
Anti-emetic

[Classification]
Risk category of Japanese OTC drugs > Second-class OTC drugs > TCM formulas > Bukuryukanto
Traditional Chinese Medicine in Japan > Formulas > Formulas for stomach > Antidiarrheal and antiemetic formulas

[Cross-references]
PubChem: 96025796
